Nmbr
Organism: Mus musculus
Protein name: Neuromedin-B receptor

Ligands in cell-cell communication lists:
- Nmb (Neuromedin-B): listed by Baccin 2020, Cain 2020, CellChatDB v2, CellTalkDB, ConnectomeDB2025, LIANA mouse consensus, NeuronChatDB, NicheNet v1, Skelly 2018, Yuzwa 2016; GPR signalling; secreted signaling; KEGG: mmu04080; Neuropeptide; inferred from the human pair; secreted ligand; curators' verdict: not expressed; PMID 15169928, 10454496, 7838118, 8253343, 8392057, 10544247
- Grp (Gastrin-releasing peptide): listed by Baccin 2020, CellChatDB v2, CellTalkDB, ConnectomeDB2025, LIANA mouse consensus, NicheNet v1, OmniPath ligrecextra, Skelly 2018; GRP signalling; secreted signaling; inferred from the human pair; secreted ligand; curators' verdict: not expressed; PMID 25209280, 29133874, 23096238, 10545285
- 5530400C23Rik: listed by Cain 2020
- Agt (Angiotensinogen): listed by NicheNet v1; predicted
- Anxa1 (Annexin A1): listed by NicheNet v1; predicted
- App (Amyloid-beta precursor protein): listed by NicheNet v1; predicted
- Avp (Vasopressin-neurophysin 2-copeptin): listed by NicheNet v1; predicted
- Cck (Cholecystokinin): listed by NicheNet v1; predicted
- D3Z621: listed by OmniPath ligrecextra; stimulation; PMID 8392057, 10454496, 7838118, 8253343, 15169928, 10544247, 21729729, 25976083, 11313903, 18055507, 1655761
- Edn1 (Endothelin-1): listed by NicheNet v1; predicted
- Edn2 (Endothelin-2): listed by NicheNet v1; predicted
- Edn3 (Endothelin-3): listed by NicheNet v1; predicted
- F2 (Prothrombin): listed by NicheNet v1; predicted
- Gast (Gastrin): listed by NicheNet v1; predicted
- Gcg (Pro-glucagon): listed by NicheNet v1; predicted
- Ghrl (Appetite-regulating hormone): listed by NicheNet v1; predicted
- Gnrh1 (Progonadoliberin-1): listed by NicheNet v1; predicted
- Hcrt (Hypocretin neuropeptide precursor): listed by NicheNet v1; predicted
- Kiss1 (Metastasis-suppressor KiSS-1): listed by NicheNet v1; predicted
- Kng1 (Kininogen-1): listed by NicheNet v1; predicted
- Nms (Neuromedin-S): listed by NicheNet v1; predicted
- Nmu (Neuromedin-U): listed by NicheNet v1; predicted
- Npff (Pro-FMRFamide-related neuropeptide FF): listed by NicheNet v1; predicted
- Nps (Neuropeptide S): listed by NicheNet v1; predicted
- Nts (Neurotensin/neuromedin N): listed by NicheNet v1; predicted
- Oxt (Oxytocin-neurophysin 1): listed by NicheNet v1; predicted
- Pmch (Pro-MCH): listed by NicheNet v1; predicted
- Prok1 (Prokineticin-1): listed by NicheNet v1; predicted
- Prok2 (Prokineticin-2): listed by NicheNet v1; predicted
- Qrfp (Orexigenic neuropeptide QRFP): listed by NicheNet v1; predicted
- Saa1 (Serum amyloid A-1 protein): listed by NicheNet v1; predicted
- Tac1 (Protachykinin-1): listed by NicheNet v1; predicted
- Tac2: listed by NicheNet v1; predicted
- Trh (Pro-thyrotropin-releasing hormone): listed by NicheNet v1; predicted
- Uts2 (Urotensin-2): listed by NicheNet v1; predicted
- Uts2b (Urotensin-2B): listed by NicheNet v1; predicted
- Xcl1 (Lymphotactin): listed by NicheNet v1; predicted